Pathway: D-alanine biosynthesis
Organism: Legionella pneumophila (strain Lens)

Class: Amino-acid biosynthesis

Sub-pathway: D-alanine from L-alanine
Step 1 of 1: Alanine racemase, gene alr (lpl0775), UniProt Q5WYG1, EC 5.1.1.1
  L-alanine = D-alanine [RHEA:20249]
  Cofactors: pyridoxal 5'-phosphate
  Evidence for the pathway: by sequence model
